Anterior/posterior axis specification, embryo enabled by adar Drer
GO-CAM causal activity model. Organism: Danio rerio.
Gene products: adar

Activities:
1. activity of adar [PMID 36127363]
   is causally upstream of or within anterior/posterior axis specification, embryo [PMID 36127363]